FAK1
Rattus norvegicus, iPTMnet

Note: the organism is that of the substrates

Substrates (phosphorylation sites) (2):
- Wasl (WASP like actin nucleation promoting factor): Y253 (UniProt); PMID 14676198
- Cttn (cortactin): Y384 (UniProt); Y429 (UniProt); Y445 (UniProt); PMID 22952866
